asperlicin E (cpd41737) in ModelSEED biochemistry

formula C25H18N4O3, charge 0; SMILES O=C1c2ccccc2-n2c(nc3ccccc3c2=O)[C@@H]2C[C@]3(O)c4ccccc4N[C@@H]3N12; InChIKey HYHLSEUXMRFVND-AMDXRBSFSA-N

Synonyms: (+)-asperlicin E; (12aR,17bS,18aS)-17b-hydroxy-13,17b,18,18a-tetrahydro-11H-indolo[3',2':4,5]pyrrolo[2,1-c]quinazolino[3,2-a][1,4]benzodiazepine-5,11(12aH)-dione

ChEBI 90903

Formed in:
- NADH + O2 + H+ + (7S)-7-(1H-Indol-3-ylmethyl)-6,7-dihydroquinazolino[3,2-a][1,4]benzodiazepine-5,13-dione => H2O + NAD + asperlicin E (rxn52739)
- NADPH + O2 + H+ + (7S)-7-(1H-Indol-3-ylmethyl)-6,7-dihydroquinazolino[3,2-a][1,4]benzodiazepine-5,13-dione => H2O + NADP + asperlicin E (rxn52740)